MNXR150902: palmitoyl-[acp]:CoA S-palmitoyltransferase

Reaction: hexadecanoyl-CoA + Acyl-carrier protein = CoA + palmitoyl-[acyl-carrier protein]
Not balanced or not checked.
EC numbers: 2.3.1.-; 2.3.1.86 (fatty-acyl-CoA synthase system)

The same reaction in each source database:
- KEGG R10700 (palmitoyl-[acp]:CoA S-palmitoyltransferase): Hexadecanoyl-[acp] + CoA <=> Palmitoyl-CoA + Acyl-carrier protein
